Pathway: glycerol degradation via glycerol kinase pathway
Organism: Geobacillus sp. (strain WCH70)

Class: Polyol metabolism

Sub-pathway: sn-glycerol 3-phosphate from glycerol
Step 1 of 1: Glycerol kinase, gene glpK (GWCH70_1268), UniProt C5DA06, EC 2.7.1.30
  glycerol + ATP = sn-glycerol 3-phosphate + ADP + H(+) [RHEA:21644]
  Regulation: Activated by phosphorylation and inhibited by fructose 1,6-bisphosphate (FBP).
  Function: Key enzyme in the regulation of glycerol uptake and metabolism. Catalyzes the phosphorylation of glycerol to yield sn-glycerol 3-phosphate.
  Evidence for the pathway: by sequence model
